YNCP0024C (SGD:S000006612)
GO-CAM causal activity model. Organism: Saccharomyces cerevisiae S288C.

Annotated activities:
- YNCP0024C acts in translational elongation [PMID 9023104]
- YNCP0024C has triplet codon-amino acid adaptor activity [PMID 9023104]
Other statements:
- YNCP0024C (located in cytosol) [PMID 9023104]